Pathway figure: MAPKAPK2-centric transcriptome profiling reveals its major role in governing molecular crosstalk of IGFBP2, MUC4, and PRKAR2B during HNSCC pathogenesis
Paper: MAPKAPK2-centric transcriptome profiling reveals its major role in governing molecular crosstalk of IGFBP2, MUC4, and PRKAR2B during HNSCC pathogenesis. Sourabh Soni, et al. Comput Struct Biotechnol J. 2023;21:1292-1311. PMC9929207, F4
Text mining of the figure suggests these Homo sapiens genes: ELAVL1, ZFP36, MAPKAPK2, MAK

Caption: Gene regulatory network of MK2. a) Representation of a gene regulatory network depicting the role of MK2 in the regulation of mRNA stability in the various datasets. The figure clearly demonstrates that MK2 regulates transcript stability via RBP-mediated regulation with HuR (ELAVL1) and TTP (ZFP36) playing an integral part. b), c) Gene regulatory network showing MAPK signaling cluster of the selected MK2 pathway genes (p38, MK2, AUF1, TTP, CUGBP1, CEBPδ, HuR, MKP-1, p27, TNF-α, and VEGF) in the transcriptome profiling data of the (b) in vitro HNSCC cell line dataset (B vs A, normoxic microenvironment) indicating VEGF and TNF-α downregulation. (c) In F vs E comparison, these genes which portray essential roles in the MK2 pathway are playing intrinsic roles in certain cellular pathways that are clustered into 6 major biological processes such as immune response, regulation of mRNA stability, regulations of cytokines, MAPK signaling, cell migration, and signaling pathways. The gene nodes are sized according to their p-values and colored according to their average log2 fold change, where red shows upregulation while green shows downregulation and yellow indicates baseline expression; processes are shown in rectangular boxes and colored in blue.
